Pathway: molybdopterin biosynthesis
Organism: Culex quinquefasciatus (Southern house mosquito) (Culex pungens)

Class: Cofactor biosynthesis

Member: Adenylyltransferase and sulfurtransferase MOCS3, gene CPIJ001621, UniProt B0W377, EC 2.7.7.80, 2.8.1.11
  [molybdopterin-synthase sulfur-carrier protein]-C-terminal Gly-Gly + ATP + H(+) = [molybdopterin-synthase sulfur-carrier protein]-C-terminal Gly-Gly-AMP + diphosphate [RHEA:43616]
  [molybdopterin-synthase sulfur-carrier protein]-C-terminal Gly-Gly-AMP + S-sulfanyl-L-cysteinyl-[cysteine desulfurase] + AH2 = [molybdopterin-synthase sulfur-carrier protein]-C-terminal-Gly-aminoethanethioate + L-cysteinyl-[cysteine desulfurase] + A + AMP + 2 H(+) [RHEA:48612]
  Cofactors: Zn(2+)
  Location: Cytoplasm, cytosol
  Evidence for the pathway: by sequence model
Member: Molybdopterin synthase catalytic subunit, gene Mocs2, UniProt B0X1V5, EC 2.8.1.12
  2 [molybdopterin-synthase sulfur-carrier protein]-C-terminal-Gly-aminoethanethioate + cyclic pyranopterin phosphate + H2O = molybdopterin + 2 [molybdopterin-synthase sulfur-carrier protein]-C-terminal Gly-Gly + 2 H(+) [RHEA:26333]
  Location: Cytoplasm
  Evidence for the pathway: by sequence model
